Ortholog: (R)-limonene synthase
KEGG ortholog K15096
EC: 4.2.3.20

[Reactions catalysed]
  Geranyl diphosphate <=> (R)-Limonene + Diphosphate (R06120)

[Pathways]
  Monoterpenoid biosynthesis (map00902)
  Metabolic pathways (map01100)
  Biosynthesis of secondary metabolites (map01110)

[Functional classification]
  Enzymes > 4. Lyases > 4.2  Carbon-oxygen lyases > 4.2.3  Acting on phosphates > 4.2.3.20  (R)-limonene synthase

[Cross-references]
  GO: 0034002

[References]
  Lucker J et al. Monoterpene biosynthesis in lemon (Citrus limon). cDNA isolation and functional analysis of four monoterpene synthases. Eur J Biochem 269:3160-71 (2002) PMID:12084056
